Organism: Homo sapiens

Receptors in cell-cell communication lists:
NR1I2 (Nuclear receptor subfamily 1 group I member 2): listed by MetaLinksDB; metabolite activation

Ligand: 5beta-Cholestane-3alpha,7alpha,12alpha-triol